DSBBPROT-MONOMER (cpd36866) in ModelSEED biochemistry

formula C10H15N4O4R4S2, charge 1; SMILES *[NH2+][C@@H](CS)C(=O)N[C@@H](*)C(=O)N[C@@H](*)C(=O)N[C@@H](CS)C(*)=O

MetaCyc DSBBPROT-MONOMER

Consumed in:
- Ubiquinones + DSBBPROT-MONOMER <=> Ubiquinols + MONOMER0-4142 (rxn41568)
- Menaquinones + DSBBPROT-MONOMER <=> Menaquinols + MONOMER0-4142 (rxn41921)